Reaction: Glucose 6-phosphate + thio-NAD+ <-> H+ + 6-Phospho-D-glucono-1,5-lactone + thio-NADH (SABIO-RK)
MetaNetX Reaction: MNXR133464

Leuconostoc mesenteroides: glucose-6-phosphate dehydrogenase (EC 1.1.1.49), zwf (P11411). Source: Delineation of the Roles of Amino Acids Involved in the Catalytic Functions of Leuconostoc mesenteroides Glucose 6-Phosphate Dehydrogenase (PMID 11106479).
  Glucose 6-phosphate + thio-NAD+ => thio-NADH + H+ + 6-Phospho-D-glucono-1,5-lactone; inhibited by NADH
  values for mutant R46A, pH 7.6, 25.0 °C: Km(thio-NAD+) 0.000222 M
Thermotoga maritima: glucose-6-phosphate dehydrogenase (EC 1.1.1.49).
  thio-NAD+ + Glucose 6-phosphate => thio-NADH + 6-Phospho-D-glucono-1,5-lactone + H+; rate law Michaelis-Menten; recombinant; pH 7.4, 80 °C; kcat/Km(thio-NAD+) 1.4e+07 M^-1 s^-1, concentration(Glucose 6-phosphate) 0.002 M, Km(thio-NAD+) 0.0015 M, kcat 2.1e+04 s^-1, Vmax 0.0002 katal g^-1